Serine/threonine-protein kinase PLK1 (gene PLK1, UniProt P53350, HMDBP01514, locus 16p12.2); also called PLK-1, Polo-like kinase 1, STPK13, Serine/threonine-protein kinase 13

Organism: Homo sapiens
Type: enzyme
EC: 2.7.11.21
Location: Nucleus; Cytoplasm; cytoskeleton; Chromosome; centromere; centrosome; kinetochore
General function: Involved in protein binding
Specific function: Serine/threonine-protein kinase that performs several important functions throughout M phase of the cell cycle, including the regulation of centrosome maturation and spindle assembly, the removal of cohesins from chromosome arms, the inactivation of APC/C inhibitors, and the regulation of mitotic exit and cytokinesis. Required for recovery after DNA damage checkpoint and entry into mitosis. Required for kinetochore localization of BUB1B. Phosphorylates SGOL1. Required for spindle pole localization of isoform 3 of SGOL1 and plays a role in regulating its centriole cohesion function. Phosphorylates BORA, and thereby promotes the degradation of BORA. Contributes to the regulation of AURKA function. Regulates TP53 stability through phosphorylation of TOPORS
Domains: Pkinase (PF00069), POLO_box (PF00659)

Associated metabolites
Adenosine triphosphate; ADP

Gene Ontology
Function: catalytic activity; polo kinase kinase activity; receptor signaling protein serine/threonine kinase activity; protein serine/threonine kinase activity; protein kinase activity; purine nucleoside binding; binding; adenyl nucleotide binding; nucleoside binding; protein binding; atp binding; adenyl ribonucleotide binding; transferase activity; transferase activity, transferring phosphorus-containing groups; kinase activity
Process: metabolic process; protein amino acid phosphorylation; phosphorus metabolic process; phosphorylation; cellular metabolic process; phosphate metabolic process

References
PMID 15489334, PMID 18669648, PMID 18691976, PMID 19369195, PMID 17344846, PMID 16760428, PMID 18615013, PMID 19351716, PMID 17617734, PMID 8018557, PMID 7902533, PMID 7962193, PMID 8127874, PMID 7478607, PMID 9083047, PMID 12207013, PMID 12442251, PMID 14734534, PMID 15616186, PMID 16439210, PMID 17218258, PMID 17310276, PMID 17495026, PMID 18662541, PMID 18521620, PMID 18331714, PMID 19029337, PMID 19596235, PMID 19473992, PMID 14532005, PMID 14592974, PMID 17461553, PMID 18005335, PMID 17307877, PMID 18391401, PMID 19597481